MNXR179905: R_Glyceroltrilinolate_synthesis_c

Reaction: (9Z,12Z)-octadecadienoate + glycerol = Glyceroltrilinolate + 3 H2O
Not balanced or not checked.
Compounds:
- (9Z,12Z)-octadecadienoate (MNXM1108069; chebi:30245), C18H31O2, charge -1, SMILES CCCCC/C=C\C/C=C\CCCCCCCC(=O)[O-]
- glycerol (MNXM89612; chebi:17754), C3H8O3, charge 0, SMILES OCC(O)CO
- Glyceroltrilinolate (MNXM525995; seedM:cpd29863)
- H2O (WATER; mnx:WATER), H2O, charge 0, SMILES [H]O[H]

The same reaction in each source database:
- ModelSEED rxn31588 (R_Glyceroltrilinolate_synthesis_c): Glycerol + Linoleate = 3 H2O + Glyceroltrilinolate
